Map3k1: innate immunity interactions
Curated in InnateDB. Organism: Mus musculus.

Complex of 8 interactors (physical association). coimmunoprecipitation, B cell, splenocyte, PMID 18635759
Complex of 9 interactors (physical association). coimmunoprecipitation, B cell, splenocyte, PMID 18635759
MAP4K1 physically interacts with Map3k1 (physical interaction). anti tag coimmunoprecipitation, kidney cell line, PMID 8824585
Map3k1 physically interacts with Cdc42 (physical interaction). gst pull down, fibroblast, kidney, PMID 9305638
Map3k1 physically interacts with Rac1 (physical interaction). gst pull down, fibroblast, kidney, PMID 9305638